Organism: Serratia proteamaculans (strain 568)

Member: Cysteine desulfurase IscS, gene iscS (Spro_3627), UniProt A8GHY3, EC 2.8.1.7
  (sulfur carrier)-H + L-cysteine = (sulfur carrier)-SH + L-alanine [RHEA:43892]
  Cofactors: pyridoxal 5'-phosphate
  Location: Cytoplasm
  Function: Master enzyme that delivers sulfur to a number of partners involved in Fe-S cluster assembly, tRNA modification or cofactor biosynthesis. Catalyzes the removal of elemental sulfur atoms from cysteine to produce alanine. Functions as a sulfur delivery protein for Fe-S cluster synthesis onto IscU, an Fe-S scaffold assembly protein, as well as other S acceptor proteins.
  Evidence for the pathway: by sequence model
Member: Cysteine desulfurase, gene sufS (Spro_2183), UniProt A8GDU4, EC 2.8.1.7, 4.4.1.16
  (sulfur carrier)-H + L-cysteine = (sulfur carrier)-SH + L-alanine [RHEA:43892]
  L-selenocysteine + AH2 = hydrogenselenide + L-alanine + A + H(+) [RHEA:11632]
  Cofactors: pyridoxal 5'-phosphate
  Location: Cytoplasm
  Evidence for the pathway: by sequence model

Pathway: iron-sulfur cluster biosynthesis (cofactor biosynthesis) in Serratia proteamaculans (strain 568).
